CTP biosynthesis via de novo pathway in Wolinella succinogenes (strain ATCC 29543 / DSM 1740 / CCUG 13145 / JCM 31913 / LMG 7466 / NCTC 11488 / FDC 602W) (Vibrio succinogenes)

Class: Pyrimidine metabolism

Sub-pathway: UDP from UMP (UMPK route)
Step 1 of 1: Uridylate kinase, gene pyrH (WS0238), UniProt Q7MAH8, EC 2.7.4.22
  UMP + ATP = UDP + ADP [RHEA:24400]
  Regulation: Allosterically activated by GTP. Inhibited by UTP.
  Location: Cytoplasm
  Function: Catalyzes the reversible phosphorylation of UMP to UDP.
  Evidence for the pathway: by sequence model

Sub-pathway: CTP from UDP
Step 2 of 2: CTP synthase, gene pyrG (WS0224), UniProt Q7MAI3, EC 6.3.4.2
  UTP + L-glutamine + ATP + H2O = CTP + L-glutamate + ADP + phosphate + 2 H(+) [RHEA:26426]
  L-glutamine + H2O = L-glutamate + NH4(+) [RHEA:15889]
  UTP + NH4(+) + ATP = CTP + ADP + phosphate + 2 H(+) [RHEA:16597]
  Regulation: Allosterically activated by GTP, when glutamine is the substrate; GTP has no effect on the reaction when ammonia is the substrate. The allosteric effector GTP functions by stabilizing the protein conformation that binds the tetrahedral intermediate(s) formed during glutamine hydrolysis. Inhibited by the product CTP, via allosteric rather than competitive inhibition.
  Evidence for the pathway: by sequence model
